PLEKHA1, pleckstrin homology domain containing, family A (phosphoinositide binding specific) member 1 (Homo sapiens)

Lipid-related gene in the LIPID MAPS Proteome Database (LMP001913). Gene ID 59338. UniProt Q9HB21.

Synonyms: TAPP1
Map Location: 10q26.13
Summary: This gene encodes a pleckstrin homology domain-containing adapter protein. The encoded protein is localized to the plasma membrane where it specifically binds phosphatidylinositol 3,4-bisphosphate. This protein may be involved in the formation of signaling complexes in the plasma membrane. Polymorphisms in this gene are associated with age-related macular degeneration. Alternate splicing results in multiple transcript variants. A pseudogene of this gene is found on chromosome 5.[provided by RefSeq, Sep 2010]
Function: Binds specifically to phosphatidylinositol 3,4- diphosphate (PtdIns3,4P2), but not to other phosphoinositides. May recruit other proteins to the plasma membrane. {ECO
Similarity: Contains 2 PH domains. {ECO
Subcellular Location: Cytoplasm. Cell membrane; Peripheral membrane protein. Nucleus. Note=Locates to the plasma membrane after treatments that stimulate the production of PtdIns3,4P2.
Subunit: Interacts with MPDZ and PTPN13.
Tissue Specificity: Highly expressed in skeletal muscle, thymus, pancreas, placenta and lung. Detected at low levels in brain, heart, peripheral blood leukocytes, testis, ovary, spinal cord, thyroid, kidney, liver, small intestine and colon.
GO function: PDZ domain binding (IPI); phosphatidylinositol-3,4-bisphosphate binding (IDA)
GO process: B cell receptor signaling pathway (IDA); Leydig cell differentiation (IEA); androgen metabolic process (IEA); cellular response to hydrogen peroxide (IDA); establishment of protein localization (IDA); estrogen metabolic process (IEA); face morphogenesis (IEA); luteinization (IEA); multicellular organism growth (IEA); negative regulation of protein kinase B signaling (IMP); palate development (IEA); phosphatidylinositol 3-kinase signaling (IDA); platelet-derived growth factor receptor signaling pathway (IEA); post-embryonic development (IEA); ruffle organization (IDA); skeletal system morphogenesis (IEA); spermatogenesis (IEA)
GO component: cytoplasm (IDA); extracellular vesicular exosome (IDA); nucleus (IDA); plasma membrane (IDA); ruffle membrane (IDA)
Domains: Pleckstrin homology domain; Pleckstrin homology-like domain